# Pyridinium-3,5-biscarboxylic acid mononucleotide
KEGG compound C21851
Also called: P2CMN; Pyridin-1-ium-3,5-dicarboxylate mononucleotide; Pyridinium-3,5-biscarboxylate mononucleotide

## Properties
- Formula: C12H15NO11P
- Exact mass: 380.0383
- Mol weight: 380.22

## Reactions
- Deamino-NAD+ + HCO3- <=> AMP + Pyridinium-3,5-biscarboxylic acid mononucleotide (R12017, EC 2.5.1.143)
- ATP + Pyridinium-3,5-biscarboxylic acid mononucleotide <=> Diphosphate + 5-Carboxy-1-(5-O-phospho-beta-D-ribofuranosyl)pyridin-1-ium-3-carbonyl adenylate (R12059, EC 4.4.1.37, 4.4.1.45)
- [Protein]-L-cysteine + Pyridinium-3,5-biscarboxylic acid mononucleotide + ATP <=> [Protein]-dehydroalanine + Pyridinium-3-carboxy-5-thiocarboxylic acid mononucleotide + AMP + Diphosphate (R12062, EC 4.4.1.37)
- [Protein]-L-cysteine + Pyridinium-3-carboxy-5-thiocarboxylic acid mononucleotide + ATP <=> [Protein]-dehydroalanine + Pyridinium-3,5-biscarboxylic acid mononucleotide + AMP + Diphosphate (R12066, EC 4.4.1.37)
- [Protein]-L-cysteine + Pyridinium-3,5-biscarboxylic acid mononucleotide + ATP + Reduced acceptor <=> [Protein]-L-cysteine + Pyridinium-3-carboxy-5-thiocarboxylic acid mononucleotide + AMP + Diphosphate + Acceptor (R13530, EC 4.4.1.45)

## Cross-references
- PubChem: 375580944
